Schemes for signaling control by receptor binding to three different HA sizes
What is special about 200 kDa hyaluronan that activates hyaluronan receptor signaling?. Paul H Weigel, et al. Glycobiology. 2017 Sep;27(9):868-877. PMC5881711, F4

Schemes for signaling control by receptor binding to three different HA sizes. The extracellular (vertical ovals) and transmembrane (yellow) domains of imaginary HA receptors 1–3 (HAR-1, tan; HAR-2, gray; HAR-3, purple) are connected across the membrane (black) to signaling-active (light or dark green) or-inactive (red) CDs (small ovals); signal transduction pathways are active (green arrows) or inactive (green arrows with X). Two signaling pathways are shown: a “response-to-disruption” pathway (dark green, top) senses smaller HA that indicates degradation or loss of normal MDa HA; a “stable-external-contact” pathway (light green, bottom) establishes and senses normal interfaces between cell surface and external HA. Free HA (blue) near a HAR indicates excess HA is present. (A) HAR-1 and HAR-2 (middle row) are normally not bound to HA; they are quiescent, not signaling. (B) Both receptors bind to oligo HA (e.g., 10 kDa, small blue lines) for a fraction of the time (i.e., low affinity, high Kd values); HAR-1•HA, but not HAR-2•HA, initiates signaling if binding creates external conformational changes that also alter the internal CD to activate signaling. (C) The equilibrium wheel (A,C,D) shows that transition-size HA (200 kDa; multiple blue-line shapes) is neither solely a rod nor a coil because both conformations are energetically equivalent (Keq for these conformational reactions is ~1). The same HA chain can spend time as a rod, a coil or an intermediate with different intramolecular sections showing both characteristics. Excess transition-size HA binds stably (i.e., high affinity, low Kd values) so all HAR-1•HA and HAR-2•HA complexes are monomeric. HAR-1•HA signals if external conformational changes with this size HA creates CD changes needed to activate signaling. In contrast, monomeric HAR-2•HA cannot activate signaling. (D) Two HAR-2 proteins can physically bind to the same 200 kDa HA, in a self -titrating manner as noted in Discussion, to create tri- or oligomeric HAR-2•HA•HAR-2 complexes. In close proximity, the two CDs bind and undergo conformational changes that activate signaling (indicated by altered CD positioning). The same proximity of HAR-1 CDs occurs with 200 kD HA but may not activate signaling. (E) If limiting MDa HA (large blue-line ball) is presented to unbound (A) or occupied receptors (D), it binds, or displaces smaller HA, respectively, creating trimeric HAR•HA•HAR complexes in which receptor CDs are not spatially close and do not interact. HAR-2•HA•HAR-2 is inactive since the CDs do not interact. HAR-1•HA•HAR-1 could still be active, if the bound HA supports conformational changes needed for transmembrane-CD activation and signaling. (F) Trimeric HAR•HA•HAR with 200 kDa HA (D, dashed arrow) or MDa HA (E) can be disrupted by excess oligo HA to generate monomeric receptor complexes (F) that can be signaling competent or incompetent. (G) Excess MDa HA could displace oligo HA (F) or 200 kDa HA (D) or bind to free HAR (A) to generate monomeric HAR•HA complexes that are typically not activated to signal, at least in the “response-to-disruption” sensing pathways that respond to nonMDa HA. (H) MDa HA does not activate “response-to-disruption” signaling because it is normally in the environment of tissue cells; rather HAR-3 is always bound to MDa HA and activated in “stable-external-contact” signaling pathways. Degradation of bound MDa HA or its displacement by oligo (I) or 200 kDa HA (J) inactivates these latter pathways and may or may not activate “response-to-disruption” signaling. Additional details are in the text. HAR-2 signaling behavior upon binding oligo, transition-size or MDa HA (B, D or E) is similar to that of HARE ().
